Organism: Saccharomyces cerevisiae
Category: Metabolite Pathway / Metabolic

Summary
Inositol phosphates are a group of molecules that are important for a number of cellular functions, such as cell growth, apoptosis, cell migration, endocytosis, and cell differentiation. Inositol phsosphates consist of an inositol (a sixfold alcohol of cyclohexane) phosphorylated at one or more positions. There are a number of different inositol phosphates found in eukaryotes, distinguishable by the number and position of the phosphate groups. Inositol phosphate can be formed either as a product of phosphatidylinositol phosphate metabolism or from glucose 6-phosphate via the enzyme inositol-3-phosphate synthase 1. Conversion between the different types of inositol phosphates then occurs via a number of specific inositol phosphate kinases and phosphatases, which add (kinase) or remove (phosphatase) phosphate groups. The differing roles of the numerous inositol phosphates means that their metabolism must be tightly regulated. This is done via the localization and activation/deactivation of the various kinases and phosphatases, which can be found in the cytoplasm, nucleus or endoplasmic reticulum. The unphosphorylated inositol ring can be used to produce phosphoinositides through phosphatidylinositol phosphate metabolism.

Reactions and transport
1. Inositol 1,4,5-trisphosphate + Water => 1D-Myo-inositol 1,4-bisphosphate + Phosphate; catalyst: Phosphatidylinositol 4,5-bisphosphate 5-phosphatase INP51 (INP51); EC 3.1.3.56
2. Inositol 1,4,5-trisphosphate + 2 Adenosine triphosphate => 1D-Myo-inositol 1,4,5,6-tetrakisphosphate + 2 Adenosine diphosphate; EC 2.7.1.151; in Nucleus
3. 2 Adenosine triphosphate + 1D-Myo-inositol 1,4,5,6-tetrakisphosphate => 2 Adenosine diphosphate + Inositol 1,3,4,5,6-pentakisphosphate; EC 2.7.1.151; in Cytosol
4. Adenosine triphosphate + Inositol 1,3,4,5,6-pentakisphosphate => Myo-inositol hexakisphosphate + Adenosine diphosphate; EC 2.7.1.158; in Cytosol
5. Myo-inositol hexakisphosphate + Water => Phosphate + Inositol 1,3,4,5,6-pentakisphosphate; in Cytosol
6. Water + Inositol 1,3,4,5,6-pentakisphosphate => Phosphate + 1D-Myo-inositol 1,4,5,6-tetrakisphosphate; in Endoplasmic Reticulum Membrane
7. Adenosine triphosphate + Myo-inositol hexakisphosphate => Adenosine diphosphate + 5-Diphosphoinositol pentakisphosphate; catalyst: Inositol polyphosphate multikinase (ARG82); EC 2.7.4.21; in Cytosol
8. 5-Diphosphoinositol pentakisphosphate + Adenosine triphosphate => 3,5-bisdiphosphoinositol-1D-myo-inositol 2,3,4,6-tetrakisphosphate + Adenosine diphosphate; catalyst: Inositol polyphosphate multikinase (ARG82)
9. 5-Diphosphoinositol pentakisphosphate + Adenosine triphosphate => 1D-myo-inositol 1,5-bis(diphosphate) 2,3,4,6-tetrakisphosphate + Adenosine diphosphate; catalyst: Inositol polyphosphate multikinase (ARG82)
10. 5-Diphosphoinositol pentakisphosphate + Adenosine triphosphate => Myo-inositol hexakisphosphate + Adenosine diphosphate + Hydrogen Ion; catalyst: inositol polyphosphate kinase (IPK1); EC 2.7.1.158
11. Myo-inositol hexakisphosphate + Hydrogen Ion + Adenosine triphosphate => Adenosine diphosphate + 3-diphospho-1D-myo-inositol 1,2,4,5,6-pentakisphosphate; catalyst: Inositol polyphosphate multikinase (ARG82)
12. 3-diphospho-1D-myo-inositol 1,2,4,5,6-pentakisphosphate + Adenosine triphosphate => 3,5-bisdiphosphoinositol-1D-myo-inositol 2,3,4,6-tetrakisphosphate + Adenosine diphosphate; catalyst: Inositol polyphosphate multikinase (ARG82)
13. Myo-inositol hexakisphosphate + Hydrogen Ion + Adenosine triphosphate => Adenosine diphosphate + 5-Diphosphoinositol pentakisphosphate; catalyst: Inositol polyphosphate multikinase (ARG82)
14. Myo-inositol hexakisphosphate + Hydrogen Ion + Adenosine triphosphate => Adenosine diphosphate + 1-Diphosinositol pentakisphosphate; catalyst: Inositol polyphosphate multikinase (ARG82); EC 2.7.4.21
15. 1-Diphosinositol pentakisphosphate + Adenosine triphosphate => 1D-myo-inositol 1,5-bis(diphosphate) 2,3,4,6-tetrakisphosphate + Adenosine diphosphate; catalyst: Inositol polyphosphate multikinase (ARG82)
16. Water + Myo-inositol 1-phosphate => myo-Inositol + Phosphate; catalyst: Inositol monophosphatase 1 (INM1)
17. Glucose 6-phosphate => 1D-myo-Inositol 3-phosphate; EC 5.5.1.4
18. Water + 1D-myo-Inositol 3-phosphate => myo-Inositol + Phosphate; catalyst: Inositol monophosphatase 1 (INM1)

Regulation
Activation (+): 1D-Myo-inositol 1,4-bisphosphate; Inositol Metabolism; Myo-inositol 1-phosphate

Linked pathways
Inositol Metabolism (SMP0002397)

Proteins
Phosphatidylinositol 4,5-bisphosphate 5-phosphatase INP51 (INP51, P40559); Inositol polyphosphate multikinase (ARG82, P07250); inositol polyphosphate kinase (IPK1, Q06667); Inositol monophosphatase 1 (INM1, P38710)

Metabolites
1-Diphosinositol pentakisphosphate; 1D-Myo-inositol 1,4,5,6-tetrakisphosphate; 1D-Myo-inositol 1,4-bisphosphate; 1D-myo-Inositol 3-phosphate; 1D-myo-inositol 1,5-bis(diphosphate) 2,3,4,6-tetrakisphosphate; 3,5-bisdiphosphoinositol-1D-myo-inositol 2,3,4,6-tetrakisphosphate; 3-diphospho-1D-myo-inositol 1,2,4,5,6-pentakisphosphate; 5-Diphosphoinositol pentakisphosphate; Adenosine diphosphate; Adenosine triphosphate; Glucose 6-phosphate; Hydrogen Ion; Inositol 1,3,4,5,6-pentakisphosphate; Inositol 1,4,5-trisphosphate; Myo-inositol 1-phosphate; Myo-inositol hexakisphosphate; Phosphate; Water; myo-Inositol

References
PMID 16429326, PMID 11956213, PMID 11851397, PMID 10827188, PMID 3298999, PMID 9169867, PMID 24374639, PMID 9560389, PMID 15265867, PMID 7762303, PMID 8091229, PMID 10096091, PMID 10390371

Pathway: Inositol Phosphate Metabolism (SMP0002394, PW002495)